aculeacin A biosynthetic gene cluster (FunBGCs FBGC00597)

Organism: Aspergillus aculeatus ATCC 16872
Core enzymes: NRPS

Genes, in cluster order
- AAOXY2 (ASPACDRAFT_42018; OJK01754.1): 2OG-Fe(II)-dependent dioxygenase AAOXY2
- AAHtyA (ASPACDRAFT_26446; OJK01755.1): isopropyl malate synthase AAHtyA
- AAHtyC (ASPACDRAFT_51504; OJK01756.1): isopropyl malate dehydrogenase AAHtyC
- AAHtyD (ASPACDRAFT_2707; OJK01757.1): aconitase AAHtyD
- ASPACDRAFT_42022 (OJK01758.1): hypothetical protein ASPACDRAFT_42022
- ASPACDRAFT_77431 (OJK01759.1): RTA1 domain-containing protein ASPACDRAFT_77431
- AAP450-1 (ASPACDRAFT_4483; OJK01760.1): cytochrome P450 monooxygenase AAP450-1
- AANRPS4 (ASPACDRAFT_42025; OJK01761.1): nonribosomal peptide synthetase AANRPS4
- AAOXY1 (ASPACDRAFT_77432; OJK01762.1): 2OG-Fe(II)-dependent dioxygenase AAOXY1
- AMP450-2 (ASPACDRAFT_42027; OJK01763.1): cytochrome P450 monooxygenase AMP450-2
- AALigase (ASPACDRAFT_42028; OJK01764.1): CoA ligase AALigase
- AAHYP (ASPACDRAFT_42029; OJK01765.1): hypothetical protein AAHYP
- AAOXY4 (ASPACDRAFT_59413; OJK01766.1): 2OG-Fe(II)-dependent dioxygenase AAOXY4
- AATRT (ASPACDRAFT_25680; OJK01767.1): ABC transporter AATRT

References: PMID 26024901, doi:10.1128/EC.00076-15